3-Methyl-cis,cis-muconate (cpd02542) in ModelSEED biochemistry

formula C7H6O4, charge -2, mass 154.0; SMILES CC(/C=C\C(=O)[O-])=C/C(=O)[O-]; InChIKey LEQDZBVDPGNGMH-LDIADDGTSA-L

Synonyms: 3-Methyl-cis,cis-hexadienedioate; 3-methylmuconate

KEGG C04112; MetaCyc CPD-10656

Formed in:
- O2 + 4-Methylcatechol => 2 H+ + 3-Methyl-cis,cis-muconate (rxn03611, EC 1.13.11.1)
- 4-Methylmuconolactone <=> H+ + 3-Methyl-cis,cis-muconate (rxn03612, EC 5.5.1.1, 5.5.1.7)
Consumed in:
- H+ + 3-Methyl-cis,cis-muconate => 3-Methylmuconolactone (rxn16091, EC 5.5.1.1)